Equation: (S)-8-oxocitronellyl enol + NAD(+) = (6E)-8-oxogeranial + NADH + H(+)
Left side:
- (S)-8-oxocitronellyl enol: CHEBI:144481; formula C10H16O2, charge 0; SMILES C/C(C=O)=C\CC[C@H](C)/C=C/O
- NAD(+) [NAD(1−)]: CHEBI:57540; formula C21H26N7O14P2, charge -1; SMILES NC(=O)c1ccc[n+]([C@@H]2O[C@H](COP(=O)([O-])OP(=O)([O-])OC[C@H]3O[C@@H](n4cnc5c(N)ncnc54)[C@H](O)[C@@H]3O)[C@@H](O)[C@H]2O)c1
Right side:
- (6E)-8-oxogeranial: CHEBI:64239; formula C10H14O2, charge 0; SMILES C/C(C=O)=C\CC/C(C)=C/C=O
- NADH [NADH(2−)]: CHEBI:57945; formula C21H27N7O14P2, charge -2; SMILES NC(=O)C1=CN([C@@H]2O[C@H](COP(=O)([O-])OP(=O)([O-])OC[C@H]3O[C@@H](n4cnc5c(N)ncnc54)[C@H](O)[C@@H]3O)[C@@H](O)[C@H]2O)C=CC1
- H(+) [hydron]: CHEBI:15378; formula H, charge 1; SMILES [H+]
Reaction SMILES (left to right): C/C(C=O)=C\CC[C@H](C)/C=C/O.NC(=O)C1=CC=C[N+]([C@@H]2O[C@H](COP(=O)([O-])OP(=O)([O-])OC[C@H]3O[C@@H](N4C=NC5=C4N=CN=C5N)[C@H](O)[C@@H]3O)[C@@H](O)[C@H]2O)=C1>>C/C(C=O)=C\CC/C(C)=C/C=O.NC(=O)C1=CN([C@@H]2O[C@H](COP(=O)([O-])OP(=O)([O-])OC[C@H]3O[C@@H](N4C=NC5=C4N=CN=C5N)[C@H](O)[C@@H]3O)[C@@H](O)[C@H]2O)C=CC1.[H+]
Status: approved, chemically balanced.

Enzymes curated in Swiss-Prot (8 proteins, 5 organisms):
- Camptotheca acuminata (Happy tree): CYC1 (A0A1C9CX56; physiological direction right-to-left; experimental; PMID:27432874); CYC2 (A0A1C9CX66; physiological direction right-to-left; experimental; PMID:27432874)
- Catharanthus roseus (Madagascar periwinkle) (Vinca rosea): (K7WDL7; physiological direction right-to-left; experimental; PMID:23172143, PMID:26768532, PMID:26868105, PMID:30531909)
- Antirrhinum majus (Garden snapdragon): ISY (A0A221J5P3; physiological direction right-to-left; by similarity)
- Nepeta cataria (Catnip): ISY1 (A0A221J5W8; physiological direction right-to-left; by similarity); ISY2 (A0A221J5X1; physiological direction right-to-left; by similarity)
- Nepeta racemosa (Catmint) (Raceme catnip): ISY1 (A0A221J5X3; physiological direction right-to-left; by similarity); ISY2 (A0A221J5X6; physiological direction right-to-left; by similarity)

Literature: PMID:30664302, PMID:23172143, PMID:30531909, PMID:26709230, PMID:29091815, PMID:24710322, PMID:26868105

Enzyme classification: EC 1.3.1.122, (S)-8-oxocitronellyl enol synthase
Cross-references: MetaCyc RXN-20745
Rhea entry RHEA:62596.
